Kinase: Prkd1 (protein kinase D1)
Organism: Mus musculus
Source: PhosphoSitePlus kinase-substrate dataset
Notation: residue and position, then seven residues on each side, with modifiable residues in lower case

Substrates (12):
- Ahcyl1 (S-adenosylhomocysteine hydrolase-like 1): S68 RSLSRsIsQsstDsy (in vitro, human kinase)
- Mybpc3 (myosin binding protein C, cardiac): S302 sLLKKRDsFRRDskL (in vivo and in vitro)
- Nlrp3 (NLR family, pyrin domain containing 3): S291 CKILRKPsRILFLMD in NACHT (in vivo, human kinase)
- Pik3r1 (phosphoinositide-3-kinase regulatory subunit 1): S652 TFLVRESsKQGCYAC in SH2 (in vivo and in vitro, human kinase)
- Plekhg5 (pleckstrin homology and RhoGEF domain containing G5): S92 SVLARNVsTRSCPPR (in vivo, human kinase); S806 PTILRKSsNSLDSEH (in vivo, human kinase)
- Prkaa1 (protein kinase, AMP-activated, alpha 1 catalytic subunit): S494 GtAtPQRsGsIsNYR in AdenylateSensor (in vivo, human kinase)
- Prkaa2 (protein kinase, AMP-activated, alpha 2 catalytic subunit): S491 stPQRSCsAAGLHRA in AdenylateSensor (in vivo, human kinase)
- Prkd1 (protein kinase D1): S744 ARIIGEksFRRsVVG in Pkinase (in vitro); S748 GEksFRRsVVGtPAy in Pkinase (in vitro); S916 KALSERVsIL_____ (in vivo and in vitro); S203 GVRRRRLsNVsLTGL (in vitro)
- Prkd2 (protein kinase D2): S873 QGLAERIsIL_____ (in vitro)
- Syk (spleen tyrosine kinase): S291 ISRIKsysFPKPGHK (in vitro, human kinase)
- Tfap2a (transcription factor AP-2, alpha): S258 GVLRRAKsKNGGrSL in TF_AP-2 (in vivo, human kinase)
- Tnni3 (troponin I, cardiac 3): S24 APVRRRssANyRAYA in Troponin-I_N (in vitro, human kinase); S23 PAPVRRRssANyRAY in Troponin-I_N (in vitro, human kinase)
